Pathway: pentose phosphate pathway
Organism: Xanthomonas oryzae pv. oryzae (strain MAFF 311018)

Class: Carbohydrate degradation

Sub-pathway: D-ribose 5-phosphate from D-ribulose 5-phosphate (non-oxidative stage)
Step 1 of 1: Ribose-5-phosphate isomerase A, gene rpiA (XOO1023), UniProt Q2P6P9, EC 5.3.1.6
  aldehydo-D-ribose 5-phosphate = D-ribulose 5-phosphate [RHEA:14657]
  Function: Catalyzes the reversible conversion of ribose-5-phosphate to ribulose 5-phosphate.
  Evidence for the pathway: by sequence model

Sub-pathway: D-glyceraldehyde 3-phosphate and beta-D-fructose 6-phosphate from D-ribose 5-phosphate and D-xylulose 5-phosphate (non-oxidative stage)
Step 2 of 3: Transaldolase, gene tal (XOO3451), UniProt Q2NZS1, EC 2.2.1.2
  D-sedoheptulose 7-phosphate + D-glyceraldehyde 3-phosphate = D-erythrose 4-phosphate + beta-D-fructose 6-phosphate [RHEA:17053]
  Location: Cytoplasm
  Evidence for the pathway: by sequence model
